Cell lineage map for neuronal differentiation
Organism: Homo sapiens. WikiPathways WP5417.
Classified as: ectodermal cell; neural crest cell; dopaminergic neuron; serotonergic neuron; noradrenergic neuron; glutamatergic neuron; endodermal cell; cholinergic neuron; GABAergic neuron; oligodendrocyte; mesodermal cell; neural progenitor cell; neuron; astrocyte; regulatory pathway; stem cell

This cell lineage map consists of a set of cell types emerging during neural differentiation. 
A selection of cell type-specific markers was made based on literature 
(e.g. Beccari et al., 2018, https://doi.org/10.1038/s41586-018-0578-0; 
Kügler et al., 2010, https://doi.org/10.14573/altex.2010.1.16; 
Spangler et al., 2018, https://doi.org/10.1016/j.scr.2018.07.022; 
Tao and Zhang, 2016, https://doi.org/10.1016/j.stem.2016.10.015) 
to distinguish these different cell types. 
This map was published in: Victoria de Leeuw et al., 2020, NeuroToxicology 76, 1-9. https://doi.org/10.1016/j.neuro.2019.09.014.

How the pathway is wired:
- CDH1 -- DLL1
- CDH1 -- BMP4
- CDH1 -- FOXA2
- DLL1 -- CDH2
- DLL1 -- CD24
- DLL1 -- AP2A1
- CDH2 -- DCX
- CDH2 -- AQP4
- CDH2 -- CLDN11
- DCX -- MAP2
- MAP2 -- GLS
- MAP2 -- GABBR1
- MAP2 -- GLRA1
- MAP2 -- ACHE
- MAP2 -- FOXA2
- MAP2 -- FEV
- MAP2 -- ADRA2A
- RBFOX3 -- BSN
- RBFOX3 -- CACNG2

Also drawn, without a connecting line: DPPA2; EVX1; FABP7; TBR1; NEFL; GLUL; DPPA3; HES1; HES5; TUBB3; NEFM; GRIN1; ERAS; HES3; PAX6; GRIN2B; ESRRB; LHX1; NES; SLC17A6; FBXO15; NOTCH1; TNC; SLC17A7; ALDH1L1; FGF4; SLC6A1; GFAP; CASK; FUT4; SLC1A2; ERC1; KLF4; GABBR2; LEF1; CD34; SLC1A3; LIN7A; NANOG; GAD1; MIXL1; ITGA6; S100B; PCLO; NODAL; GAD2; PECAM1; ITGB1; PPFIA1; GLRA2; POU5F1; TBXT; KRT15; RIMBP2; GLRA3; SOX2; TPM1; RIMS2; GLRA4; ZFP42; CNP; SNAP25; GLRB; CSPG4; SYP; SLC6A5; AP2A2; MBP; UNC13A; SLC6A9; GATA4; FOXD3; MOG; GATA6; MSX1; OLIG2; CHAT; HNF4A; MSX2; SLC18A3; SOX17; NGFR; DLG1; PAX3; DLG2; KCNJ6; ROBO1; DLG3; LMX1B; SOX10; DLG4; NR4A2; SOX9; GPHN; SLC6A3; TWIST1; HOMER1; TH; TWIST2; HOMER2; SNAI1; HOMER3; HTR1A; SNAI2; SHANK1; HTR5A; SHANK3; SLC6A4; NLGN1; ADRA2B; TPH1; ADRA2C; SLC6A2

Members (133): DPPA3, POU5F1, SOX2, ZFP42, HES1, NOTCH1, PECAM1, TBXT, TPM1, TNC, ITGB1, KRT15, ITGA6, MSX2, NGFR, PAX3, ROBO1, SOX10, SOX9, TWIST1, TWIST2, SNAI1, SNAI2, SLC1A2, SLC1A3, S100B, CSPG4, MBP, MOG, OLIG2, LIN7A, RIMS2, SYP, DLG4, HOMER2, SLC17A6, SLC6A1, GAD1, GAD2, GLRB, SLC6A5, SLC18A3, TH, SLC6A3, SLC6A2, ADRA2B, TPH1, SLC6A4, CLDN11, GPHN, CHAT, SHANK3, GRIN2B, ACHE, SNAP25, NODAL, ALDH1L1, GLRA2, NANOG, HTR1A, RBFOX3, SOX17, GABBR1, MIXL1, ERAS, KCNJ6, ESRRB, CASK, PCLO, ADRA2C, NES, LEF1, PPFIA1, FABP7, HOMER3, NLGN1, ERC1, UNC13A, FOXA2, LMX1B, NEFL, GFAP, HOMER1, GATA4, GRIN1, NEFM, NR4A2, GLS, GLRA4, PAX6, KLF4, AP2A2, BSN, CDH2, HNF4A, LHX1, FEV, CNP, GLRA3, DLL1, EVX1, AQP4, SHANK1, AP2A1, GLRA1, DLG3, HES5, CACNG2, DCX, CDH1, SLC17A7, CD24, SLC6A9, MSX1, FOXD3, DLG2, GABBR2, FBXO15, GLUL, TBR1, RIMBP2, BMP4, HES3, DPPA2, HTR5A, TUBB3, DLG1, MAP2, FGF4, GATA6, CD34, FUT4, ADRA2A

Diagram labels: Stem cell; Ectoderm; Neural progenitor; Immature neuron; Mature neuron; Glutamatergic; Astrocyte; Pre-synapse; GABAergic; Mesoderm; Non-neural ectoderm; Glycinergic; Oligodendrocyte; Neural crest; Endoderm; Cholinergic; Post-synapse; Dopaminergic; Serotonergic; Noradrenergic
References:
- Neural Subtype Specification from Human Pluripotent Stem Cells . DOI 10.1016/j.stem.2016.10.015
- A single cell transcriptional portrait of embryoid body differentiation and comparison to progenitors of the developing embryo . DOI 10.1016/j.scr.2018.07.022
- Multi-axial self-organization properties of mouse embryonic stem cells into gastruloids . DOI 10.1038/s41586-018-0578-0
- Markers of murine embryonic and neural stem cells, neurons and astrocytes: Reference points for developmental neurotoxicity testing . DOI 10.14573/altex.2010.1.16
- Differential effects of fluoxetine and venlafaxine in the neural embryonic stem cell test (ESTn) revealed by a cell lineage map . DOI 10.1016/j.neuro.2019.09.014